C1b-C1x:O2b+*-*+C1y:C2b-C2x; C2b-C1y:*-C1x:C1b+C2c-C1x+C1d; C2b-C2x:*-*:C1b+C2c-C1x+C2y; C2c-C1d:*-O1a:C1a+C1a+C2b-C1a+C1a+C1y; C2c-C2y:*-*:C1a+C1b+C2b-C1a+C1x+C2x
KEGG reaction class RC02773 (atom-type changes at the reaction centre, the different atoms and the matched atoms)

[Substrate-product pairs]
  Geranyl diphosphate / (R)-(+)-alpha-Terpineol
  Geranyl diphosphate / (-)-alpha-Terpineol

[Reactions]
  Geranyl diphosphate + H2O <=> (-)-alpha-Terpineol + Diphosphate (R06421)
  Geranyl diphosphate + H2O <=> (R)-(+)-alpha-Terpineol + Diphosphate (R09968)

[Pathways]
  Monoterpenoid biosynthesis (rn00902)
  Metabolic pathways (rn01100)
  Biosynthesis of secondary metabolites (rn01110)

[Orthologs]
  1,8-cineole synthase [EC:4.2.3.108] (K07385)
  (-)-alpha-terpineol synthase [EC:4.2.3.111] (K18108)
